MLL4 and MLL3 complexes regulate expression of PPARG target genes in adipogenesis and hepatic steatosis (part 4 of 6)

Organism: Homo sapiens
Source: Reactome R-HSA-9841922

Part of: Epigenetic regulation of adipogenesis genes by MLL3 and MLL4 complexes

Steps, following the curated links (steps without a link are placed after those that make their inputs), 37 in all:

Step 10: MLL4-ASCOM,(MLL3-ASCOM) complex is recruited to ligand- and coactivator-bound PPARG:RXRA heterodimer
The MLL4-ASCOM complex (an MLL4 complex, composed of the core MLL4 complex, consisting of KMT2D and the WRAD subcomplex of WDR5, RBBP5, ASH2L, and DPY30, and accessory subunits PAXIP1, PAGR1, NCOA6, and KDM6A) and/or the MLL3-ASCOM complex (same composition as the MLL4-ASCOM except for the catalytic subunit KMT2C) are recruited to ligand- and coactivator-bound PPARG:RXRA heterodimer to PPARG target gene loci. While most of the functional studies were done in mouse, as described below, the physical interaction between KMT2D and PPARG was confirmed by co-immunoprecipitation of the endogenous complex from human prostate cancer cell lines (Zhai et al. 2022).
In differentiating mouse brown adipocytes, KMT2D (MLL4) mainly binds to active enhancers that are prevalently bound by both CEBP and PPARG, or at least by one of the two adipogenic transcription factors - the experiment did not distinguish between CEBPA and CEBPB (Lee et al. 2013). In mouse differentiating adipocytes, the non-catalytic subunits of KMT2C (MLL3)- and MLL4-ASCOM complexes were shown to co-immunoprecipitate with the complex of PPARG and RXRA (Lee et al. 2008). The MLL4 complex physically interacts with PPARG in mouse differentiating brown adipocytes (Lee et al. 2013). A flavonoid, kaempferol, is a PPARG antagonist that prevents rosiglitazone-induced association of Mll4 with Pparg at Pparg target loci in mouse adipocytes (Park et al. 2022).
By ChIP, at day 2 of mouse brown adipocyte differentiation, more than half of MLL4 binding sites overlap with binding sites for CEBPB, CEBPA, and PPARG (Lee et al. 2013). Association of PPARG1 and PPARG2 with KMT2D requires a PPARG agonist such as rosiglitazone (Kim et al. 2016). KMT2D binds to PPARG2 more robustly than to PPARG1 (Kim et al. 2016). The interaction between PPARG2 and KMT2D is diminished in the presence of the ABL1 inhibitor imatinib (Kim et al. 2016). ABL1-dependent phosphorylation of PPARG2 enhances association of PPARG with KMT2D in mouse liver carcinoma cells. Imatinib, an inhibitor of ABL1 kinase, decreases association between PPARG2 and RBBP5, a component of the MLL4 complex and other KMT2 complexes (Kim et al. 2016). Imatinib significantly decreases the recruitment of KMT2D to PPREs (peroxisome proliferator response elements) in the PPARG, CD36, CIDEC and SCD gene loci (Kim et al. 2016).
The MLL4-ASCOM and MLL3-ASCOM complexes or their components were shown to bind to regulatory elements of the following adipogenesis genes regulated by PPARG in adipocytes and/or steatotic hepatocytes:
ACSS3 gene (Kim et al. 2016: based on ChIP-seq for KMT2D and PPARG in mouse hepatocytes)
AGPAT2 gene (Kim et al. 2016: based on ChIP-seq for KMT2D and PPARG in mouse hepatocytes)
CD36 gene (Kim et al. 2016: based on ChIP-seq for KMT2D and PPARG in mouse hepatocytes)
CEBPA gene (Cho et al. 2009: by ChIP assay in mouse embryonic fibroblasts - MEFs, endogenous PAXIP1 - PTIP, an accessory subunit of MLL3 and MLL4 complexes, associates with the CEBPA gene promoter with a signal peak around the transcription start site; in mouse white preadipocyte line 3T3-L1, PAXIP1 is enriched around the transcription start sites of CEBPA before and after the onset of differentiation; in differentiating mouse brown preadipocytes, KMT2D is enriched around the transcription start site of CEBPA in a PAXIP1-dependent manner; Lee et al. 2013: KMT2D binds the CEBPA gene locus in differentiating mouse brown adipocytes)
CIDEC gene (Kim et al. 2016: based on ChIP-seq for KMT2D and PPARG in mouse hepatocytes)
ELOVL5 gene (Kim et al. 2016: based on ChIP-seq for KMT2D and PPARG in mouse hepatocytes)
FABP4 gene (Qi et al. 2003: by ChIP, NCOA6 binds to the FABP4 gene locus in a PPARG-dependent manner in mouse embryonic fibroblasts - MEFs - stimulated to differentiate into adipocytes; Lee et al. 2008: by ChIP, KMT2C and KMT2D, as well as NCOA6, bind the FABP4 gene locus in mouse fibroblasts induced to differentiate into adipocytes; the recruitment of components of MLL3/4-ASCOM complexes - KMT2C, KMT2D, WDR5, RBBP5, ASH2L, DPY30, NCOA6, PAXIP1, and KDM6A - is dependent on direct interaction of MLL3-ASCOM and MLL4-ASCOM with the PPARG:RXRA heterodimer; Lee et al. 2013: MLL4 binds the FABP4 gene locus in differentiating mouse brown adipocytes)
GPAM gene (Kim et al. 2016: based on ChIP-seq for KMT2D and PPARG in mouse hepatocytes)
LPL gene (Lee et al. 2013: mouse Mll4 complex was shown to bind to Lpl gene locus in differentiating mouse brown adipocytes)
PLIN2 gene (Kim et al. 2016: based on ChIP-seq for KMT2D and PPARG in mouse hepatocytes)
PPARG gene (Cho et al. 2009: by ChIP in mouse embryonic fibroblasts (MEFs), PAXIP1 (PTIP) and PAGR1 (PA1), accessory subunits of the MLL3 and MLL4 complexes, as well as the obligatory subunit RBBP5 and the catalytic subunit KMT2D are found associated with the PPARG1 but not PPARG2 promoter; PPARG1 is the only isoform of PPARG expressed in MEFs; in mouse white preadipocyte line 3T3-L1, PAXIP1 is enriched around the transcription start sites of PPARG1 and PPARG2 before and after the onset of differentiation; in differentiating mouse brown preadipocytes, KMT2D is enriched around the transcription start sites of PPARG1 and PPARG2 in a PAXIP1-dependent manner; Lee et al. 2013: KMT2D binds the PPARG gene locus in differentiating mouse brown adipocytes)
SCD gene (also known as SCD1, Kim et al. 2016: based on ChIP-seq for KMT2D and PPARG in mouse hepatocytes)
SCD5 gene (also known as SCD2 or SCD4, Scd4 in mouse; Kim et al. 2016: based on ChIP-seq for KMT2D and PPARG in mouse hepatocytes)
THRSP gene (Kim et al. 2016: based on ChIP-seq for KMT2D and PPARG in mouse hepatocytes).
While PPARG-mediated recruitment of MLL3/MLL4 complexes to PPARG target genes ACSL1, ADIPOQ, ANGPTL4, DGAT2, LIPE, LPIN1, MGLL, PDK4, PEX11A, PLIN1, PLIN4, PNPLA2 has not been reported, the expression of these genes, as well as the genes for which more direct evidence was available (ACSS3, AGPAT2, CD36, CEBPA, CIDEC, ELOVL5, FABP4, GPAM, LPL, PLIN2, PPARG, SCD, SCD5, and THRSP), is severely reduced in differentiating mouse brown preadipocytes expressing histone H3.3 K4M mutant or Kmt2c (Mll3) and Kmt2d (Mll4) with deleted SET domains (Jang et al. 2019: RNA-seq, supplementary information). Therefore, these genes are also annotated as direct MLL3/MLL4 targets.
UCP1 gene (Lee et al. 2013: KMT2D binds the UCP1 gene locus in differentiating mouse brown adipocytes).
KMT2D was also shown to bind the UCP1 and KLF15 gene loci in differentiating mouse brown adipocytes, while it was largely absent from the CEBPB gene locus (Lee et al. 2013). KLF15 has not been reported as a PPARG target gene, while UCP1 gene was reported to be co-regulated by EBF2 and PPARG (Stine et al. 2016).
26 MLL4-ASCOM,(MLL3-ASCOM) + Activated PPARG:RXRA:adipogenesis genes:Nucleosomes → Activated PPARG:RXRA:adipogenesis genes:Nucleosomes:MLL4,(MLL3)-ASCOM
Compartment: nucleoplasm
Where:
  MLL4-ASCOM,(MLL3-ASCOM) = any of MLL4-ASCOM, MLL3-ASCOM
  MLL4-ASCOM = complex of KDM6A, MLL4 complex, PAXIP1:PAGR1, NCOA6
  MLL4 complex = complex of KMT2D, WRAD complex
  WRAD complex = complex of ASH2L, RBBP5, DPY30, WDR5
  PAXIP1:PAGR1 = complex of PAGR1, PAXIP1
  MLL3-ASCOM = complex of KDM6A, PAXIP1:PAGR1, MLL3 complex, NCOA6
  MLL3 complex = complex of KMT2C, WRAD complex
  Activated PPARG:RXRA:adipogenesis genes:Nucleosomes = any of Activated PPARG:RXRA:ACSL1 gene:nucleosomes, Activated p-Y78,Y102-PPARG2:RXRA:ACSS3 gene:nucleosomes, Activated PPARG:RXRA:ADIPOQ gene:nucleosomes, Activated PPARG:RXRA:AGPAT2 gene:nucleosomes, Activated PPARG:RXRA:ANGPTL4 gene:nucleosomes, Activated PPARG:RXRA:CD36 gene:nucleosomes, Activated PPARG:RXRA:CEBPA gene:nucleosomes, Activated PPARG:RXRA:CIDEC gene:nucleosomes, Activated PPARG:RXRA:DGAT2 gene:nucleosomes, Activated p-Y78,Y102-PPARG2:RXRA:ELOVL5 gene:nucleosomes, Activated PPARG:RXRA:FABP4 gene:nucleosomes, Activated p-Y78,Y102-PPARG2:RXRA:GPAM gene:nucleosomes, Activated PPARG:RXRA:LIPE gene:nucleosomes, Activated PPARG:RXRA:LPIN1 gene:nucleosomes, Activated PPARG:RXRA:LPL gene:nucleosomes, Activated PPARG:RXRA:MGLL gene:nucleosomes, Activated PPARG:RXRA:PDK4 gene:nucleosomes, Activated PPARG:RXRA:PEX11A gene:nucleosomes, Activated PPARG:RXRA:PLIN1 gene:nucleosomes, Activated PPARG:RXRA:PLIN2 gene:nucleosomes, Activated PPARG:RXRA:PLIN4 gene:nucleosomes, Activated PPARG:RXRA:PNPLA2 gene:nucleosomes, Activated PPARG:RXRA:PPARG gene:nucleosomes, Activated PPARG:RXRA:SCD gene:nucleosomes, Activated p-Y78,Y102-PPARG2:RXRA:SCD5 gene:nucleosomes, Activated p-Y78,Y102-PPARG2:RXRA:THRSP gene:nucleosomes
  Activated PPARG:RXRA:ACSL1 gene:nucleosomes = complex of PPARG:RXRA, PPARG natural ligands, TRAP coactivator complex, ACSL1 gene:Nucleosome, RXRA natural ligands, PPARGC1A, PPARGC1B, CBP/p300, (NCOA1, NCOA2, NCOA3)
  PPARG:RXRA = any of PPARG1:RXRA Heterodimer, PPARG2:RXRA Heterodimer, p-Y78,Y102-PPARG2:RXRA Heterodimer
  PPARG1:RXRA Heterodimer = complex of PPARG1, RXRA
  PPARG2:RXRA Heterodimer = complex of PPARG2, RXRA
  p-Y78,Y102-PPARG2:RXRA Heterodimer = complex of p-Y78,Y102-PPARG2, RXRA
  p-Y78,Y102-PPARG2: with O4'-phospho-L-tyrosine at 78, O4'-phospho-L-tyrosine at 102
  PPARG natural ligands = any of 15d-PGJ2, 13S-HODE, 9S-HODE
  15d-PGJ2 = 15-deoxy-Delta(12,14)-prostaglandin J2(1-)
  TRAP coactivator complex = complex of MED13, MED6, MED31, CCNC, MED20, MED30, MED16, CDK8, MED23, MED1, MED12, MED7, MED17, MED4, MED10, MED27, MED24, MED14
  ACSL1 gene:Nucleosome = complex of Nucleosome (Deacetylated), ACSL1 gene
  Nucleosome (Deacetylated) = complex of 2 HIST1H4 (H4C1), 2 Histone H2B, 2 Histone H2A, 2 Histone H3
  Histone H2B = any of HIST1H2BK, HIST3H2BB, HIST1H2BA (H2BC1), HIST1H2BC (H2BC4), HIST1H2BD (H2BC5), HIST1H2BL, HIST1H2BN, HIST1H2BM, HIST1H2BB (H2BC3), HIST1H2BH (H2BC9), HIST1H2BO, HIST2H2BE, HIST1H2BJ, H2BFS (H2BC12L)
  Histone H2A = any of Histone H2A-Bbd (H2AB1), HIST1H2AB (H2AC4), HIST1H2AJ, HIST1H2AD (H2AC7), HIST1H2AC (H2AC6), HIST2H2AA3, HIST2H2AC, H2AFJ (H2AJ), H2AFV (H2AZ2), H2AFX (H2AX)
  Histone H3 = any of HIST1H3A (H3C1), HIST2H3A (H3C15), H3F3A (H3-3A)
  RXRA natural ligands = any of 9cRA, DHA, Phytanate
  9cRA = 9-cis-retinoic acid
  DHA = (4Z,7Z,10Z,13Z,16Z,19Z)-docosahexaenoate
  PPARGC1A, PPARGC1B = any of PPARGC1A, PPARGC1B
  CBP/p300 = any of CREBBP, EP300
  (NCOA1, NCOA2, NCOA3) = any of NCOA1, NCOA2, NCOA3
  Activated p-Y78,Y102-PPARG2:RXRA:ACSS3 gene:nucleosomes = complex of p-Y78,Y102-PPARG2:RXRA Heterodimer, PPARG natural ligands, TRAP coactivator complex, RXRA natural ligands, ACSS3 gene:nucleosome, PPARGC1A, PPARGC1B, CBP/p300, (NCOA1, NCOA2, NCOA3)
  ACSS3 gene:nucleosome = complex of Nucleosome (Deacetylated), ACSS3 gene
  Activated PPARG:RXRA:ADIPOQ gene:nucleosomes = complex of PPARG:RXRA, PPARG natural ligands, TRAP coactivator complex, ADIPOQ gene:Nucleosome, RXRA natural ligands, PPARGC1A, PPARGC1B, CBP/p300, (NCOA1, NCOA2, NCOA3)
  ADIPOQ gene:Nucleosome = complex of Nucleosome (Deacetylated), ADIPOQ gene
  Activated PPARG:RXRA:AGPAT2 gene:nucleosomes = complex of PPARG:RXRA, PPARG natural ligands, TRAP coactivator complex, AGPAT2 gene:nucleosome, RXRA natural ligands, PPARGC1A, PPARGC1B, CBP/p300, (NCOA1, NCOA2, NCOA3)
  AGPAT2 gene:nucleosome = complex of Nucleosome (Deacetylated), AGPAT2 gene
  Activated PPARG:RXRA:ANGPTL4 gene:nucleosomes = complex of PPARG:RXRA, PPARG natural ligands, TRAP coactivator complex, ANGPTL4 gene:Nucleosome, RXRA natural ligands, PPARGC1A, PPARGC1B, CBP/p300, (NCOA1, NCOA2, NCOA3)
  ANGPTL4 gene:Nucleosome = complex of Nucleosome (Deacetylated), ANGPTL4 gene
  Activated PPARG:RXRA:CD36 gene:nucleosomes = complex of PPARG:RXRA, PPARG natural ligands, TRAP coactivator complex, RXRA natural ligands, PPARGC1A, PPARGC1B, CD36 gene:Nucleosomes, CBP/p300, (NCOA1, NCOA2, NCOA3)
  CD36 gene:Nucleosomes = complex of Nucleosome (Deacetylated), CD36 gene
  Activated PPARG:RXRA:CEBPA gene:nucleosomes = complex of PPARG:RXRA, PPARG natural ligands, TRAP coactivator complex, CEBPA gene:Nucleosome, RXRA natural ligands, PPARGC1A, PPARGC1B, CBP/p300, (NCOA1, NCOA2, NCOA3)
  CEBPA gene:Nucleosome = complex of Nucleosome (Deacetylated), CEBPA gene
  Activated PPARG:RXRA:CIDEC gene:nucleosomes = complex of PPARG:RXRA, PPARG natural ligands, TRAP coactivator complex, RXRA natural ligands, PPARGC1A, PPARGC1B, CIDEC gene:nucleosome, CBP/p300, (NCOA1, NCOA2, NCOA3)
  CIDEC gene:nucleosome = complex of Nucleosome (Deacetylated), CIDEC gene
  Activated PPARG:RXRA:DGAT2 gene:nucleosomes = complex of PPARG:RXRA, PPARG natural ligands, TRAP coactivator complex, RXRA natural ligands, PPARGC1A, PPARGC1B, DGAT2 gene:Nucleosome, CBP/p300, (NCOA1, NCOA2, NCOA3)
  DGAT2 gene:Nucleosome = complex of Nucleosome (Deacetylated), DGAT2 gene
  Activated p-Y78,Y102-PPARG2:RXRA:ELOVL5 gene:nucleosomes = complex of PPARG natural ligands, TRAP coactivator complex, RXRA natural ligands, PPARGC1A, PPARGC1B, p-Y78,Y102-PPARG2:RXRA:ELOVL5 gene:nucleosomes, CBP/p300, (NCOA1, NCOA2, NCOA3)
  p-Y78,Y102-PPARG2:RXRA:ELOVL5 gene:nucleosomes = complex of p-Y78,Y102-PPARG2:RXRA Heterodimer, ELOVL5 gene:nucleosome
  ELOVL5 gene:nucleosome = complex of Nucleosome (Deacetylated), ELOVL5 gene
  Activated PPARG:RXRA:FABP4 gene:nucleosomes = complex of PPARG:RXRA, PPARG natural ligands, TRAP coactivator complex, RXRA natural ligands, PPARGC1A, PPARGC1B, FABP4 gene:Nucleosomes, CBP/p300, (NCOA1, NCOA2, NCOA3)
  FABP4 gene:Nucleosomes = complex of Nucleosome (Deacetylated), aP2 gene (FABP4)
  Activated p-Y78,Y102-PPARG2:RXRA:GPAM gene:nucleosomes = complex of p-Y78,Y102-PPARG2:RXRA:GPAM gene:nucleosomes, PPARG natural ligands, TRAP coactivator complex, RXRA natural ligands, PPARGC1A, PPARGC1B, CBP/p300, (NCOA1, NCOA2, NCOA3)
  p-Y78,Y102-PPARG2:RXRA:GPAM gene:nucleosomes = complex of p-Y78,Y102-PPARG2:RXRA Heterodimer, GPAM gene:nucleosome
  GPAM gene:nucleosome = complex of Nucleosome (Deacetylated), GPAM gene
  Activated PPARG:RXRA:LIPE gene:nucleosomes = complex of PPARG:RXRA, PPARG natural ligands, TRAP coactivator complex, RXRA natural ligands, PPARGC1A, PPARGC1B, LIPE gene:Nucleosome, CBP/p300, (NCOA1, NCOA2, NCOA3)
  LIPE gene:Nucleosome = complex of Nucleosome (Deacetylated), LIPE gene
  Activated PPARG:RXRA:LPIN1 gene:nucleosomes = complex of PPARG:RXRA, PPARG natural ligands, TRAP coactivator complex, RXRA natural ligands, PPARGC1A, PPARGC1B, LPIN1 gene:Nucleosome, CBP/p300, (NCOA1, NCOA2, NCOA3)
  LPIN1 gene:Nucleosome = complex of Nucleosome (Deacetylated), LPIN1 gene
  Activated PPARG:RXRA:LPL gene:nucleosomes = complex of PPARG:RXRA, PPARG natural ligands, TRAP coactivator complex, LPL gene:Nucleosome, RXRA natural ligands, PPARGC1A, PPARGC1B, CBP/p300, (NCOA1, NCOA2, NCOA3)
  LPL gene:Nucleosome = complex of Nucleosome (Deacetylated), LPL gene
  Activated PPARG:RXRA:MGLL gene:nucleosomes = complex of PPARG:RXRA, PPARG natural ligands, TRAP coactivator complex, MGLL gene:Nucleosome, RXRA natural ligands, PPARGC1A, PPARGC1B, CBP/p300, (NCOA1, NCOA2, NCOA3)
  MGLL gene:Nucleosome = complex of Nucleosome (Deacetylated), MGLL gene
  Activated PPARG:RXRA:PDK4 gene:nucleosomes = complex of PPARG:RXRA, PPARG natural ligands, TRAP coactivator complex, PDK4 gene:Nucleosome, RXRA natural ligands, PPARGC1A, PPARGC1B, CBP/p300, (NCOA1, NCOA2, NCOA3)
  PDK4 gene:Nucleosome = complex of Nucleosome (Deacetylated), PDK4 gene
  Activated PPARG:RXRA:PEX11A gene:nucleosomes = complex of PPARG:RXRA, PPARG natural ligands, TRAP coactivator complex, PEX11A gene:Nucleosome, RXRA natural ligands, PPARGC1A, PPARGC1B, CBP/p300, (NCOA1, NCOA2, NCOA3)
  PEX11A gene:Nucleosome = complex of Nucleosome (Deacetylated), PEX11A gene
  Activated PPARG:RXRA:PLIN1 gene:nucleosomes = complex of PPARG:RXRA, PPARG natural ligands, TRAP coactivator complex, RXRA natural ligands, PPARGC1A, PPARGC1B, PLIN1 gene:Nucleosome, CBP/p300, (NCOA1, NCOA2, NCOA3)
  PLIN1 gene:Nucleosome = complex of Nucleosome (Deacetylated), PLIN1 gene
  Activated PPARG:RXRA:PLIN2 gene:nucleosomes = complex of PPARG:RXRA, PPARG natural ligands, TRAP coactivator complex, RXRA natural ligands, PPARGC1A, PPARGC1B, PLIN2 gene:nucleosome, CBP/p300, (NCOA1, NCOA2, NCOA3)
  PLIN2 gene:nucleosome = complex of PLIN2 gene, Nucleosome (Deacetylated)
  Activated PPARG:RXRA:PLIN4 gene:nucleosomes = complex of PLIN4 gene:Nucleosome, PPARG:RXRA, PPARG natural ligands, TRAP coactivator complex, RXRA natural ligands, PPARGC1A, PPARGC1B, CBP/p300, (NCOA1, NCOA2, NCOA3)
  PLIN4 gene:Nucleosome = complex of Nucleosome (Deacetylated), PLIN4 gene
  Activated PPARG:RXRA:PNPLA2 gene:nucleosomes = complex of PPARG:RXRA, PPARG natural ligands, TRAP coactivator complex, PNPLA2 gene:Nucleosome, RXRA natural ligands, PPARGC1A, PPARGC1B, CBP/p300, (NCOA1, NCOA2, NCOA3)
  PNPLA2 gene:Nucleosome = complex of Nucleosome (Deacetylated), PNPLA2 gene
  Activated PPARG:RXRA:PPARG gene:nucleosomes = complex of PPARG:RXRA, PPARG natural ligands, TRAP coactivator complex, PPARG gene:Nucleosomes, RXRA natural ligands, PPARGC1A, PPARGC1B, CBP/p300, (NCOA1, NCOA2, NCOA3)
  PPARG gene:Nucleosomes = complex of Nucleosome (Deacetylated), PPARG gene
  Activated PPARG:RXRA:SCD gene:nucleosomes = complex of PPARG:RXRA, PPARG natural ligands, TRAP coactivator complex, RXRA natural ligands, PPARGC1A, PPARGC1B, SCD gene:Nucleosome, CBP/p300, (NCOA1, NCOA2, NCOA3)
  SCD gene:Nucleosome = complex of Nucleosome (Deacetylated), SCD gene
  Activated p-Y78,Y102-PPARG2:RXRA:SCD5 gene:nucleosomes = complex of PPARG natural ligands, TRAP coactivator complex, RXRA natural ligands, PPARGC1A, PPARGC1B, p-Y78,Y102-PPARG2:RXRA:SCD5 gene:nucleosomes, CBP/p300, (NCOA1, NCOA2, NCOA3)
  p-Y78,Y102-PPARG2:RXRA:SCD5 gene:nucleosomes = complex of p-Y78,Y102-PPARG2:RXRA Heterodimer, SCD5 gene:nucleosome
  SCD5 gene:nucleosome = complex of Nucleosome (Deacetylated), SCD5 gene
  Activated p-Y78,Y102-PPARG2:RXRA:THRSP gene:nucleosomes = complex of PPARG natural ligands, TRAP coactivator complex, RXRA natural ligands, PPARGC1A, PPARGC1B, p-Y78,Y102-PPARG2:RXRA:THRSP gene:nucleosomes, CBP/p300, (NCOA1, NCOA2, NCOA3)
  p-Y78,Y102-PPARG2:RXRA:THRSP gene:nucleosomes = complex of p-Y78,Y102-PPARG2:RXRA Heterodimer, THRSP gene:nucleosome
  THRSP gene:nucleosome = complex of Nucleosome (Deacetylated), THRSP gene
  Activated PPARG:RXRA:adipogenesis genes:Nucleosomes:MLL4,(MLL3)-ASCOM = any of Activated PPARG:RXRA:MLL4,(MLL3)-ASCOM:ACSL1 gene:nucleosomes, Activated p-Y78,Y102-PPARG2:RXRA:ACSS3 gene:nucleosomes:MLL4-ASCOM,(MLL3-ASCOM), Activated PPARG:RXRA:MLL4,(MLL3)-ASCOM:ADIPOQ gene:nucleosomes, Activated PPARG:RXRA:MLL4,(MLL3)-ASCOM:AGPAT2 gene:nucleosomes, Activated PPARG:RXRA:MLL4,(MLL3)-ASCOM:ANGPTL4 gene:nucleosomes, Activated PPARG:RXRA:MLL4,(MLL3)-ASCOM:CD36 gene:nucleosomes, Activated PPARG:RXRA:MLL4,(MLL3)-ASCOM:CEBPA gene:nucleosomes, Activated PPARG:RXRA:MLL4,(MLL3)-ASCOM:CIDEC gene:nucleosomes, Activated PPARG:RXRA:MLL4,(MLL3)-ASCOM:DGAT2 gene:nucleosomes, Activated p-Y78,Y102-PPARG2:RXRA:ELOVL5 gene:nucleosomes:MLL4-ASCOM,(MLL3-ASCOM), Activated PPARG:RXRA:MLL4,(MLL3)-ASCOM:FABP4 gene:nucleosomes, Activated p-Y78,Y102-PPARG2:RXRA:GPAM gene:nucleosomes:MLL4-ASCOM,(MLL3-ASCOM), Activated PPARG:RXRA:MLL4,(MLL3)-ASCOM:LIPE gene:nucleosomes, Activated PPARG:RXRA:MLL4,(MLL3)-ASCOM:LPIN1 gene:nucleosomes, Activated PPARG:RXRA:MLL4,(MLL3)-ASCOM:LPL gene:nucleosomes, Activated PPARG:RXRA:MLL4,(MLL3)-ASCOM:MGLL gene:nucleosomes, Activated PPARG:RXRA:MLL4,(MLL3)-ASCOM:PDK4 gene:nucleosomes, Activated PPARG:RXRA:MLL4,(MLL3)-ASCOM:PEX11A gene:nucleosomes, Activated PPARG:RXRA:MLL4,(MLL3)-ASCOM:PLIN1 gene:nucleosomes, Activated PPARG:RXRA:MLL4,(MLL3)-ASCOM:PLIN2 gene:nucleosomes, Activated PPARG:RXRA:MLL4,(MLL3)-ASCOM:PLIN4 gene:nucleosomes, Activated PPARG:RXRA:MLL4,(MLL3)-ASCOM:PNPLA2 gene:nucleosomes, Activated PPARG:RXRA:MLL4,(MLL3)-ASCOM:PPARG gene:nucleosomes, Activated PPARG:RXRA:MLL4,(MLL3)-ASCOM:SCD gene:nucleosomes, Activated p-Y78,Y102-PPARG2:RXRA:SCD5 gene:nucleosomes:MLL4-ASCOM,(MLL3-ASCOM), Activated p-Y78,Y102-PPARG2:RXRA:THRSP gene:nucleosomes:MLL4-ASCOM,(MLL3-ASCOM)
  Activated PPARG:RXRA:MLL4,(MLL3)-ASCOM:ACSL1 gene:nucleosomes = complex of PPARG:RXRA, PPARG natural ligands, MLL4-ASCOM,(MLL3-ASCOM), TRAP coactivator complex, ACSL1 gene:Nucleosome, RXRA natural ligands, PPARGC1A, PPARGC1B, CBP/p300, (NCOA1, NCOA2, NCOA3)
  Activated p-Y78,Y102-PPARG2:RXRA:ACSS3 gene:nucleosomes:MLL4-ASCOM,(MLL3-ASCOM) = complex of PPARG natural ligands, MLL4-ASCOM,(MLL3-ASCOM), TRAP coactivator complex, p-Y78,Y102-PPARG2:RXRA:ACSS3 gene:nucleosomes, RXRA natural ligands, PPARGC1A, PPARGC1B, CBP/p300, (NCOA1, NCOA2, NCOA3)
  p-Y78,Y102-PPARG2:RXRA:ACSS3 gene:nucleosomes = complex of p-Y78,Y102-PPARG2:RXRA Heterodimer, ACSS3 gene:nucleosome
  Activated PPARG:RXRA:MLL4,(MLL3)-ASCOM:ADIPOQ gene:nucleosomes = complex of PPARG:RXRA, PPARG natural ligands, MLL4-ASCOM,(MLL3-ASCOM), TRAP coactivator complex, ADIPOQ gene:Nucleosome, RXRA natural ligands, PPARGC1A, PPARGC1B, CBP/p300, (NCOA1, NCOA2, NCOA3)
  Activated PPARG:RXRA:MLL4,(MLL3)-ASCOM:AGPAT2 gene:nucleosomes = complex of PPARG:RXRA, PPARG natural ligands, MLL4-ASCOM,(MLL3-ASCOM), TRAP coactivator complex, AGPAT2 gene:nucleosome, RXRA natural ligands, PPARGC1A, PPARGC1B, CBP/p300, (NCOA1, NCOA2, NCOA3)
  Activated PPARG:RXRA:MLL4,(MLL3)-ASCOM:ANGPTL4 gene:nucleosomes = complex of PPARG:RXRA, PPARG natural ligands, MLL4-ASCOM,(MLL3-ASCOM), TRAP coactivator complex, ANGPTL4 gene:Nucleosome, RXRA natural ligands, PPARGC1A, PPARGC1B, CBP/p300, (NCOA1, NCOA2, NCOA3)
  Activated PPARG:RXRA:MLL4,(MLL3)-ASCOM:CD36 gene:nucleosomes = complex of PPARG:RXRA, PPARG natural ligands, MLL4-ASCOM,(MLL3-ASCOM), TRAP coactivator complex, RXRA natural ligands, PPARGC1A, PPARGC1B, CD36 gene:Nucleosomes, CBP/p300, (NCOA1, NCOA2, NCOA3)
  Activated PPARG:RXRA:MLL4,(MLL3)-ASCOM:CEBPA gene:nucleosomes = complex of PPARG:RXRA, PPARG natural ligands, MLL4-ASCOM,(MLL3-ASCOM), TRAP coactivator complex, CEBPA gene:Nucleosome, RXRA natural ligands, PPARGC1A, PPARGC1B, CBP/p300, (NCOA1, NCOA2, NCOA3)
  Activated PPARG:RXRA:MLL4,(MLL3)-ASCOM:CIDEC gene:nucleosomes = complex of PPARG:RXRA, PPARG natural ligands, MLL4-ASCOM,(MLL3-ASCOM), TRAP coactivator complex, RXRA natural ligands, PPARGC1A, PPARGC1B, CIDEC gene:nucleosome, CBP/p300, (NCOA1, NCOA2, NCOA3)
  Activated PPARG:RXRA:MLL4,(MLL3)-ASCOM:DGAT2 gene:nucleosomes = complex of PPARG:RXRA, PPARG natural ligands, MLL4-ASCOM,(MLL3-ASCOM), TRAP coactivator complex, RXRA natural ligands, PPARGC1A, PPARGC1B, DGAT2 gene:Nucleosome, CBP/p300, (NCOA1, NCOA2, NCOA3)
  Activated p-Y78,Y102-PPARG2:RXRA:ELOVL5 gene:nucleosomes:MLL4-ASCOM,(MLL3-ASCOM) = complex of PPARG natural ligands, MLL4-ASCOM,(MLL3-ASCOM), TRAP coactivator complex, RXRA natural ligands, PPARGC1A, PPARGC1B, p-Y78,Y102-PPARG2:RXRA:ELOVL5 gene:nucleosomes, CBP/p300, (NCOA1, NCOA2, NCOA3)
  Activated PPARG:RXRA:MLL4,(MLL3)-ASCOM:FABP4 gene:nucleosomes = complex of PPARG:RXRA, PPARG natural ligands, MLL4-ASCOM,(MLL3-ASCOM), TRAP coactivator complex, RXRA natural ligands, PPARGC1A, PPARGC1B, FABP4 gene:Nucleosomes, CBP/p300, (NCOA1, NCOA2, NCOA3)
  Activated p-Y78,Y102-PPARG2:RXRA:GPAM gene:nucleosomes:MLL4-ASCOM,(MLL3-ASCOM) = complex of p-Y78,Y102-PPARG2:RXRA:GPAM gene:nucleosomes, PPARG natural ligands, MLL4-ASCOM,(MLL3-ASCOM), TRAP coactivator complex, RXRA natural ligands, PPARGC1A, PPARGC1B, CBP/p300, (NCOA1, NCOA2, NCOA3)
  Activated PPARG:RXRA:MLL4,(MLL3)-ASCOM:LIPE gene:nucleosomes = complex of PPARG:RXRA, PPARG natural ligands, MLL4-ASCOM,(MLL3-ASCOM), TRAP coactivator complex, RXRA natural ligands, PPARGC1A, PPARGC1B, LIPE gene:Nucleosome, CBP/p300, (NCOA1, NCOA2, NCOA3)
  Activated PPARG:RXRA:MLL4,(MLL3)-ASCOM:LPIN1 gene:nucleosomes = complex of PPARG:RXRA, PPARG natural ligands, MLL4-ASCOM,(MLL3-ASCOM), TRAP coactivator complex, RXRA natural ligands, PPARGC1A, PPARGC1B, LPIN1 gene:Nucleosome, CBP/p300, (NCOA1, NCOA2, NCOA3)
  Activated PPARG:RXRA:MLL4,(MLL3)-ASCOM:LPL gene:nucleosomes = complex of PPARG:RXRA, PPARG natural ligands, MLL4-ASCOM,(MLL3-ASCOM), TRAP coactivator complex, LPL gene:Nucleosome, RXRA natural ligands, PPARGC1A, PPARGC1B, CBP/p300, (NCOA1, NCOA2, NCOA3)
  Activated PPARG:RXRA:MLL4,(MLL3)-ASCOM:MGLL gene:nucleosomes = complex of PPARG:RXRA, PPARG natural ligands, MLL4-ASCOM,(MLL3-ASCOM), TRAP coactivator complex, MGLL gene:Nucleosome, RXRA natural ligands, PPARGC1A, PPARGC1B, CBP/p300, (NCOA1, NCOA2, NCOA3)
  Activated PPARG:RXRA:MLL4,(MLL3)-ASCOM:PDK4 gene:nucleosomes = complex of PPARG:RXRA, PPARG natural ligands, MLL4-ASCOM,(MLL3-ASCOM), TRAP coactivator complex, PDK4 gene:Nucleosome, RXRA natural ligands, PPARGC1A, PPARGC1B, CBP/p300, (NCOA1, NCOA2, NCOA3)
  Activated PPARG:RXRA:MLL4,(MLL3)-ASCOM:PEX11A gene:nucleosomes = complex of PPARG:RXRA, PPARG natural ligands, MLL4-ASCOM,(MLL3-ASCOM), TRAP coactivator complex, PEX11A gene:Nucleosome, RXRA natural ligands, PPARGC1A, PPARGC1B, CBP/p300, (NCOA1, NCOA2, NCOA3)
  Activated PPARG:RXRA:MLL4,(MLL3)-ASCOM:PLIN1 gene:nucleosomes = complex of PPARG:RXRA, PPARG natural ligands, MLL4-ASCOM,(MLL3-ASCOM), TRAP coactivator complex, RXRA natural ligands, PPARGC1A, PPARGC1B, PLIN1 gene:Nucleosome, CBP/p300, (NCOA1, NCOA2, NCOA3)
  Activated PPARG:RXRA:MLL4,(MLL3)-ASCOM:PLIN2 gene:nucleosomes = complex of PPARG:RXRA, PPARG natural ligands, MLL4-ASCOM,(MLL3-ASCOM), TRAP coactivator complex, RXRA natural ligands, PPARGC1A, PPARGC1B, PLIN2 gene:nucleosome, CBP/p300, (NCOA1, NCOA2, NCOA3)
  Activated PPARG:RXRA:MLL4,(MLL3)-ASCOM:PLIN4 gene:nucleosomes = complex of PLIN4 gene:Nucleosome, PPARG:RXRA, PPARG natural ligands, MLL4-ASCOM,(MLL3-ASCOM), TRAP coactivator complex, RXRA natural ligands, PPARGC1A, PPARGC1B, CBP/p300, (NCOA1, NCOA2, NCOA3)
  Activated PPARG:RXRA:MLL4,(MLL3)-ASCOM:PNPLA2 gene:nucleosomes = complex of PPARG:RXRA, PPARG natural ligands, MLL4-ASCOM,(MLL3-ASCOM), TRAP coactivator complex, PNPLA2 gene:Nucleosome, RXRA natural ligands, PPARGC1A, PPARGC1B, CBP/p300, (NCOA1, NCOA2, NCOA3)
  Activated PPARG:RXRA:MLL4,(MLL3)-ASCOM:PPARG gene:nucleosomes = complex of PPARG:RXRA, PPARG natural ligands, MLL4-ASCOM,(MLL3-ASCOM), TRAP coactivator complex, PPARG gene:Nucleosomes, RXRA natural ligands, PPARGC1A, PPARGC1B, CBP/p300, (NCOA1, NCOA2, NCOA3)
  Activated PPARG:RXRA:MLL4,(MLL3)-ASCOM:SCD gene:nucleosomes = complex of PPARG:RXRA, PPARG natural ligands, MLL4-ASCOM,(MLL3-ASCOM), TRAP coactivator complex, RXRA natural ligands, PPARGC1A, PPARGC1B, SCD gene:Nucleosome, CBP/p300, (NCOA1, NCOA2, NCOA3)
  Activated p-Y78,Y102-PPARG2:RXRA:SCD5 gene:nucleosomes:MLL4-ASCOM,(MLL3-ASCOM) = complex of PPARG natural ligands, MLL4-ASCOM,(MLL3-ASCOM), TRAP coactivator complex, RXRA natural ligands, PPARGC1A, PPARGC1B, p-Y78,Y102-PPARG2:RXRA:SCD5 gene:nucleosomes, CBP/p300, (NCOA1, NCOA2, NCOA3)
  Activated p-Y78,Y102-PPARG2:RXRA:THRSP gene:nucleosomes:MLL4-ASCOM,(MLL3-ASCOM) = complex of PPARG natural ligands, MLL4-ASCOM,(MLL3-ASCOM), TRAP coactivator complex, RXRA natural ligands, PPARGC1A, PPARGC1B, p-Y78,Y102-PPARG2:RXRA:THRSP gene:nucleosomes, CBP/p300, (NCOA1, NCOA2, NCOA3)
Evidence (PubMed): 24368734, 35679710, 12754253, 19583951, 19047629, 26844207, 36093518, 27806304, 30335158
Follows, from another pathway: PAXIP1:PAGR1 complex, NCOA6 and KDM6A bind MLL3 complex (in Formation of WDR5-containing histone-modifying complexes); PAXIP1:PAGR1 complex, NCOA6 and KDM6A bind MLL4 complex (in Formation of WDR5-containing histone-modifying complexes)
Leads to: step 11, step 13